MNXR150484: primary fluorescent chlorophyll catabolite:ferredoxin oxidoreductase

Reaction: 2 a reduced ferredoxin [iron-sulfur] cluster + H(+) + red chlorophyll catabolite = 2 an oxidized ferredoxin [iron-sulfur] cluster + primary fluorescent chlorophyll catabolite
Mass and charge balanced.
Compounds:
- a reduced ferredoxin [iron-sulfur] cluster (MNXM169; metacycM:Reduced-ferredoxins), Fe2S2*8, charge 1, SMILES [*][*][Fe+2]1([*][*])[S-2][Fe+3]([*][*])([*][*])[S-2]1
- H(+) (MNXM1; mnx:PROTON), H, charge 1, SMILES [H+]
- red chlorophyll catabolite (MNXM736915; chebi:47899), C35H38N4O7, charge 0, SMILES C=CC1=C(C)/C(=C/C2=N/C(=C3\C4=C(C(=O)[C@@H]3C(=O)OC)C(C)=C(CC3=C(CC)C(C)=C(C=O)N3)N4)[C@@H](CCC(=O)O)[C@@H]2C)NC1=O
- an oxidized ferredoxin [iron-sulfur] cluster (MNXM178; metacycM:Oxidized-ferredoxins), Fe2S2*8, charge 2, SMILES [*][*][Fe+3]1([*][*])[S-2][Fe+3]([*][*])([*][*])[S-2]1
- primary fluorescent chlorophyll catabolite (MNXM736881; chebi:77670), C35H39N4O7, charge -1, SMILES C=CC1=C(C)C(CC2=N/C(=C3\C4=C(C(=O)[C@@H]3C(=O)OC)C(C)=C(CC3=C(CC)C(C)=C(C=O)N3)N4)[C@@H](CCC(=O)[O-])[C@@H]2C)NC1=O
EC numbers: 1.3.7.12 (red chlorophyll catabolite reductase)

The same reaction in each source database:
- KEGG R09032 (primary fluorescent chlorophyll catabolite:ferredoxin oxidoreductase): Primary fluorescent chlorophyll catabolite + 2 Oxidized ferredoxin <=> Red chlorophyll catabolite + 2 Reduced ferredoxin + 2 H+
- SABIO-RK 15658: 2 H+ + 2 Reduced ferredoxin + Red chlorophyll catabolite = 2 Oxidized ferredoxin + Primary fluorescent chlorophyll catabolite
